MNXR192859: reaction in the MetaNetX namespace

Reaction: 7-carboxymellein (MNXM1132178) + 3 an oxidized flavin (MNXM729100) + 4 H2O (WATER) = 7-methylmellein (MNXM1132179) + 3 a reduced flavin (MNXM728238) + 3 O2 (MNXM735438)
Not balanced or not checked.
EC numbers: 1.14.14.M56

The same reaction in each source database:
- MetaCyc RXN-21097: 7-methylmellein + 3 dioxygen + 3 a reduced [NADPH-hemoprotein reductase] => 7-carboxymellein + 4 H2O + 3 an oxidized [NADPH-hemoprotein reductase] + H+
